MNXR193094: ubiquinol oxidase (electrogenic, proton-motive force generating)

Reaction: 4 PMF [side 1] + 2 menaquinol-9 [side 1] + O2 [side 1] = 4 PMF [side 2] + 2 menaquinone-9 [side 1] + 2 H2O [side 1]
Mass and charge balanced. Transport between compartments.
EC numbers: 7.1.1.7 (ubiquinol oxidase (electrogenic, proton-motive force generating))

The same reaction in each source database:
- MetaCyc RXN-21392: 2 menaquinol-9 [inside] + 4 H+ [inside] + dioxygen [inside] => 2 menaquinone-9 [inside] + 4 H+ [outside] + 2 H2O [inside]
